A KEGG ortholog group

Functional classification
  KEGG Orthology (KO) > Brite Hierarchies > Protein families: genetic information processing > Chromosome and associated proteins
  Chromosome and associated proteins > Eukaryotic type > Heterochromatin formation proteins > Other heterochromatin formation proteins

Name of this ortholog: protein TASOR
KEGG ortholog K21873
Symbol: TASOR

Genes in model organisms
  Homo sapiens (human): TASOR
  Mus musculus (house mouse): Tasor
  Rattus norvegicus (rat): Tasor
  Danio rerio (zebrafish): tasorb

References
  Li Q et al. Identification and cloning of the cDNA of a Rb-associated protein RAP140a. Sci China C Life Sci 43:637-47 (2000) doi:10.1007/BF02882285
